MNXR119135: acylglycerol lipase

Reaction: 2-(9Z-octadecenoyl)-glycerol (MNXM12267) + H2O (WATER) = (9Z)-octadecenoate (MNXM1364393) + H(+) (MNXM1) + glycerol (MNXM89612)
Mass and charge balanced.
Compounds:
- 2-(9Z-octadecenoyl)-glycerol (MNXM12267; chebi:73990), C21H40O4, charge 0, SMILES CCCCCCCC/C=C\CCCCCCCC(=O)OC(CO)CO
- H2O (WATER; mnx:WATER), H2O, charge 0, SMILES [H]O[H]
- (9Z)-octadecenoate (MNXM1364393; chebi:30823), C18H33O2, charge -1, SMILES CCCCCCCC/C=C\CCCCCCCC(=O)[O-]
- H(+) (MNXM1; mnx:PROTON), H, charge 1, SMILES [H+]
- glycerol (MNXM89612; chebi:17754), C3H8O3, charge 0, SMILES OCC(O)CO
EC numbers: 3.1.1.23 (acylglycerol lipase)

The same reaction in each source database:
- MetaCyc RXN-15088: 2-oleoylglycerol + H2O => glycerol + oleate + H+
- Rhea 38491: 2-(9Z-octadecenoyl)-glycerol + H2O = glycerol + (9Z)-octadecenoate + H(+)
- ModelSEED rxn41822: H2O + 2-mono-C18:1 = H+ + Glycerol + Oleate
